A KEGG ortholog group

The ortholog described above: pseurotin biosynthesis glutathione S-transferase
KEGG ortholog K22742
Symbol: PSOE
